Ectoine biosynthesis in Streptomyces griseus subsp. griseus (strain JCM 4626 / CBS 651.72 / NBRC 13350 / KCC S-0626 / ISP 5235)

Class: Amine and polyamine biosynthesis

Sub-pathway: L-ectoine from L-aspartate 4-semialdehyde
Step 3 of 3: L-ectoine synthase, gene ectC (SGR_5633), UniProt B1W1R5, EC 4.2.1.108
  (2S)-4-acetamido-2-aminobutanoate = L-ectoine + H2O [RHEA:17281]
  Function: Catalyzes the circularization of gamma-N-acetyl-alpha,gamma-diaminobutyric acid (ADABA) to ectoine (1,4,5,6-tetrahydro-2-methyl-4-pyrimidine carboxylic acid), which is an excellent osmoprotectant.
  Evidence for the pathway: by sequence model
